Reaction: Abietinol + [Reduced NADPH---hemoprotein reductase] + Oxygen <=> Abieta-7,13-dien-18,18-diol + [Oxidized NADPH---hemoprotein reductase] + H2O
KEGG reaction R10077

[Equation]
Abietinol + [Reduced NADPH---hemoprotein reductase] + Oxygen <=> Abieta-7,13-dien-18,18-diol + [Oxidized NADPH---hemoprotein reductase] + H2O

[Compounds]
* H2O (C00001, H2O)
* Oxygen (C00007, O2)
* [Reduced NADPH---hemoprotein reductase] (C03024)
* [Oxidized NADPH---hemoprotein reductase] (C03161)
* Abietinol (C11882, C20H32O)
* Abieta-7,13-dien-18,18-diol (C20329, C20H32O2)

[Substrate-product pairs]
* NADPH / NADP+ (RC00001)
* Abietinol / Abieta-7,13-dien-18,18-diol (RC03082)

[Enzymes]
* abieta-7,13-dien-18-ol hydroxylase (EC 1.14.14.145)
* Transferred to 1.14.14.145 (EC 1.14.13.109)

[Orthologs]
* abieta-7,13-dien-18-ol hydroxylase (CYP720B, PTAO, K14040)

[Comment]
* the first step of three-step reaction (see R12122, R10077+R10078+R12123)

[Cross-references]
* RHEA: 31986
